MNXR191831: hexokinase

Reaction: (2S,4R,5S,6R)-6-(hydroxymethyl)oxane-2,4,5-triol (MNXM1107110) + H(+) (MNXM1) + ATP (MNXM3) = ADP (MNXM40333) + 2-deoxy-D-glucose 6-phosphate (MNXM730536)
Mass and charge balanced.
Compounds:
- (2S,4R,5S,6R)-6-(hydroxymethyl)oxane-2,4,5-triol (MNXM1107110; chebi:125684), C6H12O5, charge 0, SMILES OC[C@H]1O[C@H](O)C[C@@H](O)[C@@H]1O
- H(+) (MNXM1; mnx:PROTON), H, charge 1, SMILES [H+]
- ATP (MNXM3; chebi:30616), C10H12N5O13P3, charge -4, SMILES NC1=NC=NC2=C1N=CN2[C@@H]1O[C@H](COP(=O)([O-])OP(=O)([O-])OP(=O)([O-])[O-])[C@@H](O)[C@H]1O
- ADP (MNXM40333; chebi:456216), C10H12N5O10P2, charge -3, SMILES NC1=NC=NC2=C1N=CN2[C@@H]1O[C@H](COP(=O)([O-])OP(=O)([O-])[O-])[C@@H](O)[C@H]1O
- 2-deoxy-D-glucose 6-phosphate (MNXM730536; chebi:16043), C6H13O8P, charge 0, SMILES O=CC[C@@H](O)[C@H](O)[C@H](O)COP(=O)(O)O
EC numbers: 2.7.1.1 (hexokinase); 2.7.1.2 (glucokinase)

The same reaction in each source database:
- SABIO-RK 6883: ATP + 2-Deoxyglucose = ADP + 2-Deoxyglucose 6-phosphate
